Organism: Petrotoga mobilis (strain DSM 10674 / SJ95)

Member: 5-deoxyribose 1-phosphate isomerase, gene drdI (Pmob_0639), UniProt A9BJF6, EC 5.3.1.-
  5-deoxy-alpha-D-ribose 1-phosphate => 5-deoxy-D-ribulose 1-phosphate [RHEA:61296]
  Function: Catalyzes the isomerization of 5-deoxy-alpha-D-ribose 1-phosphate to 5-deoxy-D-ribulose 1-phosphate, as part of a 5-deoxyribose salvage pathway that recycles this toxic radical SAM enzyme by-product to mainstream metabolites.
  Evidence for the pathway: by sequence model

Pathway: Carbohydrate degradation in Petrotoga mobilis (strain DSM 10674 / SJ95).
